# MhqR regulon

Organism: Bacillus licheniformis DSM 13
Source: RegPrecise 3
Regulator type: Transcription factor
Regulation mode: repressor
Size: 6 genes in 4 operons
Method: comparative genomics reconstruction; positions are relative to the first gene's start codon

Regulated operons:
Operon mhqN-mhqO-ywrF
  Site: TATCTCGAATTCGAAATA at -57 (score 6.3)
  mhqN (BLi02023): Oxygen-insensitive NAD(P)H nitroreductase (EC 1.-.-.-) / Dihydropteridine reductase (EC 1.5.1.34)
  mhqO (BLi02024): Lactoylglutathione lyase
  ywrF (BLi02025): Flavin reductase domain protein FMN-binding
Operon mhqD
  Site: TATCTTGAATTCAAGATA at -213 (score 6.4)
  mhqD (BLi02276): Carboxylesterase (EC 3.1.1.1)
Operon mhqA
  Site: AATCTCGAATTCGAGATA at -38 (score 6.5)
  mhqA (BLi01388): Lactoylglutathione lyase
Operon mhqR
  Site: TATCTCGAATTCGAGATA at -37 (score 6.8)
  mhqR (BLi02022): Transcriptional regulator of thiol stress resistance, MarR family

Biological process: 2-Methylhydroquinone and catechol resistance
Regulator family: MarR
Regulator locus tag: BLi01522, BLi02022
Regulog: MhqR - Bacillales
